A drug group

This drug group is Esuberaprost.
KEGG drug group DG01839

Members
* D10628  Esuberaprost (USAN/INN)
* D10703  Esuberaprost sodium (USAN)
* D11446  Esuberaprost potassium (USAN)
